Heparan sulfate biosynthesis in Caenorhabditis briggsae

Class: Glycan metabolism

Member: Bifunctional heparan sulfate N-deacetylase/N-sulfotransferase 1, gene hst-1, UniProt Q60V90, EC 2.8.2.8, 3.-.-.-, 2.8.2.-
  alpha-D-glucosaminyl-[heparan sulfate](n) + 3'-phosphoadenylyl sulfate = N-sulfo-alpha-D-glucosaminyl-[heparan sulfate](n) + adenosine 3',5'-bisphosphate + 2 H(+) [RHEA:21980]
  Location: Golgi apparatus membrane; Single-pass type II membrane protein
  Function: Essential bifunctional enzyme that catalyzes both the N-deacetylation and the N-sulfation of glucosamine (GlcNAc) of the glycosaminoglycan in heparan sulfate. Modifies the GlcNAc-GlcA disaccharide repeating sugar backbone to make N-sulfated heparosan, a prerequisite substrate for later modifications in heparin biosynthesis (By similarity).
Member: Xylosyltransferase sqv-6, gene sqv-6, UniProt Q5QQ52, EC 2.4.2.26
  L-seryl-[protein] + UDP-alpha-D-xylose = 3-O-(beta-D-xylosyl)-L-seryl-[protein] + UDP + H(+) [RHEA:50192]
  Cofactors: a divalent metal cation
  Location: Endoplasmic reticulum membrane; Single-pass type II membrane protein. Golgi apparatus membrane; Single-pass type II membrane protein
  Function: Catalyzes the first step in biosynthesis of glycosaminoglycan. Transfers D-xylose from UDP-D-xylose to specific serine residues of the core protein.
